Organism: Homo sapiens

Complexes listed under this subunit:
1. Mob2p/Cbk1p complex: STK38, [this subunit], CDC42BPG, MOB2, STK38L [Compleat; PMID 12196508]

Subunit: CDC42BPA